2-Oxoglutarate (part 2 of 2)
KEGG compound C00026

Reactions
- Protein N6,N6-dimethyl-L-lysine + 2-Oxoglutarate + Oxygen <=> Protein N6-methyl-L-lysine + Succinate + Formaldehyde + CO2 (R09510, EC 1.14.11.27, 1.14.11.65)
- Protein N6-methyl-L-lysine + 2-Oxoglutarate + Oxygen <=> Protein lysine + Succinate + Formaldehyde + CO2 (R09511, EC 1.14.11.27, 1.14.11.65)
- L-Proline + 2-Oxoglutarate + Oxygen <=> cis-3-Hydroxy-L-proline + Succinate + CO2 (R09572, EC 1.14.11.28)
- LysW-gamma-L-alpha-aminoadipate 6-semialdehyde + L-Glutamate <=> LysW-gamma-L-lysine + 2-Oxoglutarate (R09778, EC 2.6.1.118)
- 2-Oxoglutarate + Oxygen <=> Ethylene + 3 CO2 + H2O (R09784, EC 1.13.12.19)
- L-Arginine + 2-Oxoglutarate + Oxygen <=> L-Glutamate 5-semialdehyde + Guanidine + Succinate + CO2 (R09785, EC 1.14.20.7)
- dTDP-3-amino-3,6-dideoxy-alpha-D-galactopyranose + 2-Oxoglutarate <=> dTDP-3-dehydro-6-deoxy-alpha-D-galactopyranose + L-Glutamate (R09824, EC 2.6.1.90)
- UDP-4-amino-4,6-dideoxy-N-acetyl-beta-L-altrosamine + 2-Oxoglutarate <=> UDP-2-acetamido-2,6-dideoxy-beta-L-arabino-hexos-4-ulose + L-Glutamate (R09825, EC 2.6.1.92)
- Protein N6,N6-dimethyl-L-lysine + 2 2-Oxoglutarate + 2 Oxygen <=> Protein lysine + 2 Succinate + 2 Formaldehyde + 2 CO2 (R10056, EC 1.14.11.27, 1.14.11.65)
- 2-Oxoglutarate + L-Arginine + Oxygen <=> Succinate + CO2 + 5-Hydroxy-L-arginine (R10081, EC 1.14.20.7)
- L-Glutamate + 2 Oxidized ferredoxin + H2O <=> Ammonia + 2-Oxoglutarate + 2 Reduced ferredoxin + 2 H+ (R10086, EC 1.4.7.1)
- 2'-Deamino-2'-hydroxyneamine + 2-Oxoglutarate <=> 2'-Deamino-2'-hydroxy-6'-dehydroparomamine + L-Glutamate (R10094, EC 2.6.1.94)
- UDP-2-acetamido-2-deoxy-alpha-D-ribo-hex-3-uluronate + L-Glutamate <=> UDP-2-acetamido-3-amino-2,3-dideoxy-alpha-D-glucuronate + 2-Oxoglutarate (R10141, EC 2.6.1.98)
- Pentalenolactone D + 2-Oxoglutarate + Oxygen <=> Pentalenolactone E + Succinate + CO2 + H2O (R10143, EC 1.14.11.36)
- Pentalenolactone E + 2-Oxoglutarate + Oxygen <=> Pentalenolactone F + Succinate + CO2 (R10144, EC 1.14.11.36)
- Pentalenolactone D + 2 2-Oxoglutarate + 2 Oxygen <=> Pentalenolactone F + 2 Succinate + 2 CO2 + H2O (R10145, EC 1.14.11.36)
- 1-Deoxypentalenate + 2-Oxoglutarate + Oxygen <=> 1-Deoxy-11beta-hydroxypentalenate + Succinate + CO2 (R10157, EC 1.14.11.35)
- 2-Oxoglutaryl-CoA + H2O <=> 2-Oxoglutarate + CoA (R10210)
- Kanamycin B + 2-Oxoglutarate + Oxygen <=> 2'-Dehydrokanamycin A + Succinate + Ammonia + CO2 (R10312, EC 1.14.11.37)
- L-Enduracididine + 2-Oxoglutarate + Oxygen <=> (3S)-3-Hydroxy-L-enduracididine + Succinate + CO2 (R10413, EC 1.14.11.40)
- (3S,5S)-Carbapenam-3-carboxylic acid + 2-Oxoglutarate + Oxygen <=> (5R)-Carbapen-2-em-3-carboxylate + Succinate + CO2 + H2O (R10415, EC 1.14.20.3, 1.14.20.-)
- Fumitremorgin B + 2-Oxoglutarate + 2 Oxygen + Reduced acceptor <=> Verruculogen + Succinate + CO2 + H2O + Acceptor (R10445, EC 1.14.11.38)
- L-Asparagine + 2-Oxoglutarate + Oxygen <=> (2S,3S)-3-Hydroxyasparagine + Succinate + CO2 (R10446, EC 1.14.11.39)
- GDP-4-amino-4,6-dideoxy-alpha-D-mannose + 2-Oxoglutarate <=> GDP-4-dehydro-6-deoxy-D-mannose + L-Glutamate (R10460, EC 2.6.1.102)
- (S)-(2,4-Dichlorophenoxy)propanoate + 2-Oxoglutarate + Oxygen <=> 2,4-Dichlorophenol + Pyruvate + Succinate + CO2 (R10487, EC 1.14.11.43)
- 7-[(3S)-(3-Amino-3-carboxypropyl)]wyosine in tRNA(Phe) + 2-Oxoglutarate + Oxygen <=> 7-(2-Hydroxy-3-amino-3-carboxypropyl)wyosine in tRNA(Phe) + Succinate + CO2 (R10522, EC 1.14.11.42)
- (S)-2-(4-Chloro-2-methylphenoxy)propanoate + 2-Oxoglutarate + Oxygen <=> 4-Chloro-2-methylphenol + Pyruvate + Succinate + CO2 (R10527, EC 1.14.11.43)
- Mecoprop-P + 2-Oxoglutarate + Oxygen <=> 4-Chloro-2-methylphenol + Pyruvate + Succinate + CO2 (R10539, EC 1.14.11.44)
- (R)-(2,4-Dichlorophenoxy)propanoate + 2-Oxoglutarate + Oxygen <=> 2,4-Dichlorophenol + Pyruvate + Succinate + CO2 (R10542, EC 1.14.11.44)
- (R)-2-Hydroxyglutarate + Acceptor <=> 2-Oxoglutarate + Reduced acceptor (R10575, EC 1.1.99.39)
- Kanosamine 6-phosphate + 2-Oxoglutarate <=> 3-Dehydro-D-glucose 6-phosphate + L-Glutamate (R10698, EC 2.6.1.104)
- L-Isoleucine + 2-Oxoglutarate + Oxygen <=> (4S)-4-Hydroxy-L-isoleucine + Succinate + CO2 (R10723, EC 1.14.11.45)
- 2-Aminoethylphosphonate + 2-Oxoglutarate + Oxygen <=> (2-Amino-1-hydroxyethyl)phosphonate + Succinate + CO2 (R10724, EC 1.14.11.46)
- OA-6129 A + 2-Oxoglutarate + Oxygen <=> OA-6129 B2 + Succinate + CO2 (R10735, EC 1.14.20.-)
- 2,3-Dihydrothienamycin + 2-Oxoglutarate + Oxygen <=> Thienamycin + Succinate + CO2 + H2O (R10740, EC 1.14.20.-)
- Epithienamycin F + 2-Oxoglutarate + Oxygen <=> Epithienamycin E + Succinate + CO2 + H2O (R10741, EC 1.14.20.-)
- Epithienamycin E + 2-Oxoglutarate + Oxygen <=> MM 4550 + Succinate + CO2 (R10742, EC 1.14.20.-)
- (2S,3S)-3-Methylphenylalanine + 2-Oxoglutarate <=> (3S)-2-Oxo-3-phenylbutanoate + L-Glutamate (R10845, EC 2.6.1.107, 2.6.1.57)
- Xanthine + 2-Oxoglutarate + Oxygen <=> Urate + Succinate + CO2 (R10920, EC 1.14.11.48)
- LysW-L-glutamate 5-semialdehyde + L-Glutamate <=> LysW-L-ornithine + 2-Oxoglutarate (R10932, EC 2.6.1.-)
- (S)-2-Aminobutanoate + 2-Oxoglutarate <=> 2-Oxobutanoate + L-Glutamate (R10991, EC 2.6.1.42)
- 5-Methylcytosine in DNA + 2-Oxoglutarate + Oxygen <=> 5-Hydroxymethylcytosine in DNA + Succinate + CO2 (R11030, EC 1.14.11.80, 1.14.11.-)
- UMP + 2-Oxoglutarate + Oxygen <=> 5'-Dehydrouridine + Succinate + CO2 + Orthophosphate (R11053, EC 1.14.11.49)
- Ribosylhopane + L-Glutamate <=> Aminobacteriohopanetriol + 2-Oxoglutarate (R11118)
- Dihydroanhydropodorhizol + 2-Oxoglutarate + Oxygen <=> Deoxypodophyllotoxin + Succinate + CO2 + H2O (R11210, EC 1.14.20.8)
- Kanamycin A + 2-Oxoglutarate <=> 6'-Oxokanamycin X + L-Glutamate (R11269, EC 2.6.1.94)
- Kanamycin B + 2-Oxoglutarate <=> 6'-Oxokanamycin C + L-Glutamate (R11270, EC 2.6.1.94)
- Paromomycin II + 2-Oxoglutarate <=> 6'''-Deamino-6'''-oxoparomomycin II + L-Glutamate (R11285, EC 2.6.1.-)
- 3''-Oxogentamicin A2 + L-Glutamate <=> 3''-Amino-3''-deoxygentamicin A2 + 2-Oxoglutarate (R11291, EC 2.6.1.-)
- 6'-Oxogentamicin X2 + L-Glutamate <=> Antibiotic JI-20A + 2-Oxoglutarate (R11297, EC 2.6.1.-)
- 6'-Oxo-G418 + L-Glutamate <=> Antibiotic JI-20Ba + 2-Oxoglutarate (R11298, EC 2.6.1.-)
- 6'-Oxo-G418 + L-Glutamate <=> Antibiotic JI-20B + 2-Oxoglutarate (R11299, EC 2.6.1.-)
- (R)-2-Hydroxyglutarate + NAD+ <=> 2-Oxoglutarate + NADH + H+ (R11337, EC 1.1.1.399)
- Validamycin A + 2-Oxoglutarate + Oxygen <=> Validamycin B + Succinate + CO2 (R11340, EC 1.14.11.52)
- DNA 6-methylaminopurine + 2-Oxoglutarate + Oxygen <=> DNA adenine + Formaldehyde + Succinate + CO2 (R11345, EC 1.14.11.51)
- 8-Amino-3,8-dideoxy-D-manno-octulosonate + 2-Oxoglutarate <=> 8-Dehydro-3-deoxy-D-manno-octulosonate + L-Glutamate (R11395, EC 2.6.1.109)
- GDP-4-dehydro-6-deoxy-D-mannose + L-Glutamate <=> GDP-4-dehydro-3,6-dideoxy-alpha-D-mannose + 2-Oxoglutarate + Ammonia (R11409, EC 4.2.1.168)
- dTDP-4-amino-2,4-dideoxy-beta-L-xylose + 2-Oxoglutarate <=> dTDP-4-oxo-2-deoxy-beta-L-xylose + L-Glutamate (R11475, EC 2.6.1.-)
- Feruloyl-CoA + 2-Oxoglutarate + Oxygen <=> 6-Hydroxyferuloyl-CoA + Succinate + CO2 (R11549, EC 1.14.11.61)
- Pyruvate + (R)-2-Hydroxyglutarate <=> (R)-Lactate + 2-Oxoglutarate (R11593, EC 1.1.99.40)
- L-Proline + 2-Oxoglutarate + Oxygen <=> cis-4-Hydroxy-L-proline + Succinate + CO2 (R11594, EC 1.14.11.56)
- 3-Aminobutanoyl-CoA + 2-Oxoglutarate <=> Acetoacetyl-CoA + L-Glutamate (R11607, EC 2.6.1.111)
- N-[(2S)-2-Amino-2-carboxyethyl]-L-glutamate + NAD+ + H2O <=> 2-Oxoglutarate + L-2,3-Diaminopropanoate + NADH + H+ (R11655, EC 1.5.1.51)
- 2,5-Dioxopentanoate + NAD+ + H2O <=> 2-Oxoglutarate + NADH + H+ (R11768, EC 1.2.1.-)
- Ornithine lipid + 2-Oxoglutarate + Oxygen <=> 2-Hydroxyornithine lipid + Succinate + CO2 (R11948, EC 1.14.11.58)
- L-Glutamate + FMN + Oxygen + H2O + 3 Acceptor <=> 2-Oxoglutarate + 8-Amino-8-demethylriboflavin 5'-phosphate + CO2 + 3 Reduced acceptor (R11960, EC 2.6.1.114)
- L-Glutamate + 8-Carboxy-8-demethylriboflavin 5'-phosphate + H2O + 2 Acceptor <=> 2-Oxoglutarate + 8-Amino-8-demethylriboflavin 5'-phosphate + CO2 + 2 Reduced acceptor (R11963, EC 2.6.1.114)
- (2R,3S,4S)-Leucoanthocyanidin + 2-Oxoglutarate + Oxygen <=> (4S)- 2,3-Dehydroflavan-3,4-diol + Succinate + CO2 + H2O (R11991, EC 1.14.20.4)
- (2R,3S,4S)-Leucoanthocyanidin + 2-Oxoglutarate + Oxygen + H+ <=> Anthocyanidin with a 3-hydroxy group + Succinate + CO2 + 2 H2O (R11993, EC 1.14.20.4)
- N-(4-Oxoglutaryl)-L-cysteinylglycine + H2O <=> 2-Oxoglutarate + Cys-Gly (R12024, EC 3.5.1.128)
- (2S)-3-(4-Hydroxyphenyl)-2-isocyanopropanoate + 2-Oxoglutarate + Oxygen <=> 4-[(E)-2-Isocyanoethenyl]phenol + Succinate + 2 CO2 + H2O (R12076, EC 1.14.20.10)
- (2S)-3-(4-Hydroxyphenyl)-2-isocyanopropanoate + 2-Oxoglutarate + Oxygen <=> (2E)-3-(4-Hydroxyphenyl)-2-isocyanoprop-2-enoate + Succinate + CO2 + H2O (R12081, EC 1.14.20.9)
- (2S)-3-(1H-Indol-3-yl)-2-isocyanopropanoate + 2-Oxoglutarate + Oxygen <=> 3-[(Z)-2-Isocyanoethenyl]-1H-indole + Succinate + 2 CO2 + H2O (R12082, EC 1.14.20.11)
- (2S)-3-(1H-Indol-3-yl)-2-isocyanopropanoate + 2-Oxoglutarate + Oxygen <=> 3-[(E)-2-Isocyanoethenyl]-1H-indole + Succinate + 2 CO2 + H2O (R12083, EC 1.14.20.12)
- Hapalindole U + 2-Oxoglutarate + Oxygen + Cl- <=> Hapalindole G + Succinate + CO2 + H2O (R12165, EC 1.14.20.14)
- 12-epi-Fischerindole U + 2-Oxoglutarate + Oxygen + Cl- <=> 12-epi-Fischerindole G + Succinate + CO2 + H2O (R12166, EC 1.14.20.14)
- L-Threonyl-[L-threonyl-carrier protein] + 2-Oxoglutarate + Oxygen + Cl- <=> 4-Chloro-L-threonyl-[L-threonyl-carrier protein] + Succinate + CO2 + H2O (R12176, EC 1.14.20.15)
- KDO2-lipid A + 2-Oxoglutarate + Oxygen <=> (S)-2-Hydroxymyristate-modified lipid A + Succinate + CO2 (R12210, EC 1.14.11.-)
- Cadaverine + 2-Oxoglutarate <=> 5-Aminopentanal + L-Glutamate (R12214, EC 2.6.1.82)
- Glutarate + 2-Oxoglutarate + Oxygen <=> (S)-2-Hydroxyglutarate + Succinate + CO2 (R12216, EC 1.14.11.64)
- (S)-2-Hydroxyglutarate + Quinone <=> 2-Oxoglutarate + Hydroquinone (R12217, EC 1.1.5.13)
- Scopoletin + 2-Oxoglutarate + Oxygen <=> Fraxetin + Succinate + CO2 (R12222, EC 1.14.11.60)
- p-Coumaroyl-CoA + 2-Oxoglutarate + Oxygen <=> 2,4-Dihydroxycinnamoyl-CoA + Succinate + CO2 (R12306, EC 1.14.11.62)
- ATP + 2-[(L-Alanin-3-ylcarbamoyl)methyl]-3-(2-aminoethylcarbamoyl)-2-hydroxypropanoate + 2-Oxoglutarate <=> AMP + Diphosphate + Staphyloferrin B (R12312, EC 6.3.2.56)
- Protein lysine + 2-Oxoglutarate + Oxygen <=> [Protein]-(3S)-3-hydroxy-L-lysine + Succinate + CO2 (R12315, EC 1.14.11.63)
- L-Lysine + 2-Oxoglutarate + Oxygen + Cl- + H+ <=> 4-Chloro-L-lysine + Succinate + CO2 + H2O (R12407, EC 1.14.20.-)
- gamma-L-Glutamyl-L-propargylglycine + 2-Oxoglutarate + Oxygen <=> L-gamma-Glutamyl-(3R)-L-beta-ethynylserine + Succinate + CO2 (R12411, EC 1.14.11.-)
- Methylphosphonate + 2-Oxoglutarate + Oxygen <=> Hydroxymethylphosphonate + Succinate + CO2 (R12452, EC 1.14.11.71)
- Protein N6,N6,N6-trimethyl-L-lysine + 2 2-Oxoglutarate + 2 Oxygen <=> Protein N6-methyl-L-lysine + 2 Succinate + 2 Formaldehyde + 2 CO2 (R12459, EC 1.14.11.66, 1.14.11.68)
- Protein N6,N6,N6-trimethyl-L-lysine + 2-Oxoglutarate + Oxygen <=> Protein N6,N6-dimethyl-L-lysine + Succinate + Formaldehyde + CO2 (R12460, EC 1.14.11.66, 1.14.11.67)
- Protein N6,N6,N6-trimethyl-L-lysine + 3 2-Oxoglutarate + 3 Oxygen <=> Protein lysine + 3 Succinate + 3 Formaldehyde + 3 CO2 (R12461, EC 1.14.11.67)
- Indole-3-acetate + 2-Oxoglutarate + Oxygen <=> 2-Oxoindole-3-acetate + Succinate + CO2 (R12501, EC 1.14.11.-)
- 7-Deoxycylindrospermopsin + 2-Oxoglutarate + Oxygen <=> Cylindrospermopsin + Succinate + CO2 (R12509, EC 1.14.11.70)
- 7-Deoxycylindrospermopsin + 2-Oxoglutarate + Oxygen <=> 7-epi-Cylindrospermopsin + Succinate + CO2 (R12510, EC 1.14.11.70)
- UDP-2-acetamido-2,6-dideoxy-beta-L-arabino-hexos-4-ulose + L-Glutamate <=> UDP-4-amino-4,6-dideoxy-N-acetyl-beta-L-idosamine + 2-Oxoglutarate (R12606, EC 2.6.1.-)
- [2-(Trimethylamino)ethyl]phosphonate + 2-Oxoglutarate + Oxygen <=> [(1R)-1-Hydroxy-2-(trimethylamino)ethyl]phosphonate + Succinate + CO2 (R12615, EC 1.14.11.72)
- Protein-L-arginine + 2-Oxoglutarate + Oxygen <=> [Protein]-(3R)-3-hydroxy-L-arginine + Succinate + CO2 (R12645, EC 1.14.11.73)
- L-Isoleucine + 2-Oxoglutarate + Oxygen <=> 3(1)-Hydroxy-L-isoleucine + Succinate + CO2 (R12650, EC 1.14.11.74)
- 3(1)-Hydroxy-L-isoleucine + 2-Oxoglutarate + Oxygen <=> (4S)-31,4-Dihydroxy-L-isoleucine + Succinate + CO2 (R12651, EC 1.14.11.75)
- L-Glutamate + 2-Oxoglutarate + Oxygen <=> (3R)-3-Hydroxy-L-glutamate + Succinate + CO2 (R12663, EC 1.14.11.76)
- L-Kynurenine + 2-Oxoglutarate <=> 4-Hydroxy-2-quinolinecarboxylic acid + L-Glutamate + H2O (R12688, EC 2.6.1.7)
- Nopaline + H2O + Acceptor <=> L-Arginine + 2-Oxoglutarate + Reduced acceptor (R12706)
- Alkyl sulfate + 2-Oxoglutarate + Oxygen <=> Aldehyde + Succinate + CO2 + Sulfate (R12778, EC 1.14.11.77)
- 3-Epihydroxy-2'-deoxymugineic acid + 2-Oxoglutarate + Oxygen <=> 3-Epihydroxymugineic acid + Succinate + CO2 (R12826, EC 1.14.11.24)
- 22,26-Dihydroxycholesterol + 2-Oxoglutarate + Oxygen <=> 16alpha,22,26-Trihydroxycholesterol + Succinate + CO2 (R12848, EC 1.14.11.-)
- UDP-2-acetamido-4-dehydro-2,6-dideoxyglucose + L-Glutamate <=> UDP-AATGal + 2-Oxoglutarate (R12906, EC 2.6.1.-)
- UDP-2-acetamido-3-amino-2,3-dideoxy-alpha-D-glucopyranose + 2-Oxoglutarate <=> UDP-2-acetamido-3-dehydro-2-deoxy-alpha-D-glucopyranose + L-Glutamate (R12936, EC 2.6.1.122)
- (3R)-3-[(Carboxylmethyl)amino]fatty acid + 2-Oxoglutarate + Oxygen <=> (3R)-3-{[Carboxy(hydroxy)methyl]amino}fatty acid + Succinate + CO2 (R13012, EC 1.14.11.78)
- (3R)-3-{[Carboxy(hydroxy)methyl]amino}fatty acid + 2-Oxoglutarate + Oxygen <=> (3R)-3-Isocyanyl-fatty acid + Succinate + 2 CO2 + 2 H2O (R13013, EC 1.14.11.78)
- (3R)-3-[(Carboxylmethyl)amino]fatty acid + 2 2-Oxoglutarate + 2 Oxygen <=> (3R)-3-Isocyanyl-fatty acid + 2 Succinate + 3 CO2 + 2 H2O (R13014, EC 1.14.11.78)
- Protein histidine + 2-Oxoglutarate + Oxygen <=> [Protein]-(3S)-3-hydroxy-L-histidine + Succinate + CO2 (R13015, EC 1.14.11.79)
- (R)-2-Hydroxyglutarate <=> 2-Oxoglutarate (R13036, EC 1.1.-.-)
- 5-Hydroxymethylcytosine in DNA + 2-Oxoglutarate + Oxygen <=> 5-Formylcytosine in DNA + Succinate + CO2 + H2O (R13108, EC 1.14.11.80)
- 5-Formylcytosine in DNA + 2-Oxoglutarate + Oxygen <=> 5-Carboxycytosine in DNA + Succinate + CO2 (R13109, EC 1.14.11.80)
- Cyclopeptine + 2-Oxoglutarate + Oxygen <=> Dehydrocyclopeptine + Succinate + CO2 + H2O (R13110, EC 1.14.11.81)
- Dehydrocyclopeptine + 2-Oxoglutarate + Oxygen <=> (-)-Cyclopenine + Succinate + CO2 (R13111, EC 1.14.11.81)
- 5-Dehydro-6-demethoxyfumagillol + 2-Oxoglutarate + Oxygen <=> 5-Dehydro-6-demethoxy-6-hydroxyfumagillol + Succinate + CO2 (R13122, EC 1.14.11.82)
- L-Arginine + 2-Oxoglutarate <=> 5-Guanidino-2-oxopentanoate + L-Glutamate (R13305, EC 2.6.1.125)
- ATP + UDP-2-acetamido-4-amino-2,4,6-trideoxy-D-galactose + 2-Oxoglutarate <=> ADP + Orthophosphate + UDP-yelosamine (R13401, EC 6.3.2.65)
- UDP-2-acetamido-4-dehydro-2,6-dideoxyglucose + L-Glutamate <=> UDP-2-acetamido-4-amino-2,4,6-trideoxy-D-galactose + 2-Oxoglutarate (R13442, EC 2.6.1.-)
- 5,20-Epoxytax-11-ene-4alpha,9alpha-diol + 2-Oxoglutarate + Oxygen <=> 4-Hydroxy-4alpha,5beta-5,20-epoxytax-11-en-9-one + Succinate + CO2 + H2O (R13443, EC 1.14.20.16)
- 5,20-Epoxy-9alpha-hydroxytaxa-11-en-4alpha-yl acetate + 2-Oxoglutarate + Oxygen <=> 5,20-Epoxy-9-oxotaxa-11-en-4alpha-yl acetate + Succinate + CO2 + H2O (R13551, EC 1.14.20.16)
- 8-Dehydroxythienamycin + 2-Oxoglutarate + Oxygen <=> Thienamycin + Succinate + CO2 (R13553, EC 1.14.20.-)
- (11R)-Methyl carlactonoate + 2-Oxoglutarate + Oxygen <=> (11R)-Hydroxymethyl carlactonoate + Succinate + CO2 (R13562, EC 1.14.11.-)

Pathways
- Citrate cycle (TCA cycle) (map00020)
- Pentose and glucuronate interconversions (map00040)
- Ascorbate and aldarate metabolism (map00053)
- Arginine biosynthesis (map00220)
- Alanine, aspartate and glutamate metabolism (map00250)
- Lysine biosynthesis (map00300)
- Lysine degradation (map00310)
- Histidine metabolism (map00340)
- Furfural degradation (map00365)
- Taurine and hypotaurine metabolism (map00430)
- D-Amino acid metabolism (map00470)
- Glyoxylate and dicarboxylate metabolism (map00630)
- Butanoate metabolism (map00650)
- C5-Branched dibasic acid metabolism (map00660)
- Carbon fixation pathways in prokaryotes (map00720)
- Lipoic acid metabolism (map00785)
- Biosynthesis of various other secondary metabolites (map00997)
- Biosynthesis of various antibiotics (map00998)
- Biosynthesis of plant secondary metabolites (map01060)
- Biosynthesis of phenylpropanoids (map01061)
- Biosynthesis of terpenoids and steroids (map01062)
- Biosynthesis of alkaloids derived from shikimate pathway (map01063)
- Biosynthesis of alkaloids derived from ornithine, lysine and nicotinic acid (map01064)
- Biosynthesis of alkaloids derived from histidine and purine (map01065)
- Biosynthesis of alkaloids derived from terpenoid and polyketide (map01066)
- Biosynthesis of plant hormones (map01070)
- Metabolic pathways (map01100)
- Biosynthesis of secondary metabolites (map01110)
- Microbial metabolism in diverse environments (map01120)
- Carbon metabolism (map01200)
- 2-Oxocarboxylic acid metabolism (map01210)
- Biosynthesis of amino acids (map01230)
- Biosynthesis of cofactors (map01240)
- HIF-1 signaling pathway (map04066)
- GABAergic synapse (map04727)
- Glucagon signaling pathway (map04922)
- Proximal tubule bicarbonate reclamation (map04964)
- Bile secretion (map04976)
- Central carbon metabolism in cancer (map05230)

Modules
- Citrate cycle (TCA cycle, Krebs cycle) (M00009)
- Citrate cycle, first carbon oxidation, oxaloacetate => 2-oxoglutarate (M00010)
- Citrate cycle, second carbon oxidation, 2-oxoglutarate => oxaloacetate (M00011)
- Lysine biosynthesis, AAA pathway, 2-oxoglutarate => 2-aminoadipate => lysine (M00030)
- Reductive citrate cycle (Arnon-Buchanan cycle) (M00173)
- Lysine biosynthesis, 2-oxoglutarate => 2-oxoadipate (M00433)
- Photorespiration (M00532)
- 2-Oxocarboxylic acid chain extension, 2-oxoglutarate => 2-oxoadipate => 2-oxopimelate => 2-oxosuberate (M00608)
- Incomplete reductive citrate cycle, acetyl-CoA => oxoglutarate (M00620)
- Methylaspartate cycle (M00740)
- Hydroxyproline degradation, trans-4-hydroxy-L-proline => 2-oxoglutarate (M00948)
- Lysine degradation, bacteria, L-lysine => succinate (M00956)
- Lysine degradation, bacteria, L-lysine => glutarate => succinate/acetyl-CoA (M00957)
- Lysine degradation, bacteria, L-lysine => D-lysine => succinate (M00960)

Networks
- Citrate cycle and pyruvate metabolism (nt06031)
- Lipoic acid metabolism (nt06032)

Classification
- Compounds with biological roles > Organic acids > Carboxylic acids > 2-Oxocarboxylic acids

Cross-references
- CAS: 328-50-7
- PubChem: 3328
- ChEBI: 16810 30915
- KNApSAcK: C00000769
- PDB-CCD: AKG[PDBj]
- J-GLOBAL: J11.847H
